HpxS - Enterobacteriales
Enterobacteriales, RegPrecise 3

Biological process: Allantoin utilization
Regulator family: GntR/Others
Regulator type: Transcription factor
Genomes: Klebsiella pneumoniae subsp. pneumoniae MGH 78578 (3 genes); Serratia proteamaculans 568 (3 genes); Erwinia amylovora ATCC 49946 (3 genes)
Most common sites: TCTTGTATACAAAA, TTATGTATACGATC, TTTTGTATACAAAA, TCTTGTATACGATT, ACATGTATACAATA, TTATGTGTACGATT

Regulated gene orthologs, most conserved first:
- hpxS (Transcriptional regulator for allantoin utilization, GntR family): 3 of 3 genomes (KPN_01789, Spro_0914, EAM_0859)
- hyuE (Hydantoin racemase (EC 5.1.99.-)): 3 of 3 genomes (KPN_01788, Spro_0915, EAM_0860)
- hpxB (Allantoinase, urate catabolism protein): 3 of 3 genomes (KPN_01787, Spro_0916, EAM_0861)
